2-C-methyl-D-erythritol 2,4-cyclodiphosphate synthase (gene ISPF, UniProt Q6AAV7, HMDBP12257); also called MECDP-synthase, MECPP-synthase, MECPS

Organism: Cutibacterium acnes KPA171202
EC: 4.6.1.12
Specific function: Involved in the biosynthesis of isopentenyl diphosphate (IPP) and dimethylallyl diphosphate (DMAPP), two major building blocks of isoprenoid compounds. Catalyzes the conversion of 4-diphosphocytidyl-2-C-methyl-D-erythritol 2-phosphate (CDP-ME2P) to 2-C-methyl-D-erythritol 2,4-cyclodiphosphate (ME-CPP) with a corresponding release of cytidine 5-monophosphate (CMP).
Domains: YgbB (PF02542)

Associated metabolites:
2-C-Methyl-D-erythritol

Pathways:
Biosynthesis of secondary metabolites (map01110); isopentenyl diphosphate biosynthesis via DXP pathway; Terpenoid backbone biosynthesis (map00900)

Gene Ontology:
Biological process: terpenoid biosynthetic process; isopentenyl diphosphate biosynthetic process, methylerythritol 4-phosphate pathway
Molecular function: metal ion binding; 2-C-methyl-D-erythritol 2,4-cyclodiphosphate synthase activity

References:
PMID 15286373